A drug

## Properties
* Formula: C14H20N2O2. C4H4O4
* Exact mass: 364.1634
* Mol weight: 364.39

## Efficacy
* Vasoconstrictor, alpha-Adrenergic receptor agonist

## Targets
* ADRA1
* ADRA2

## Pathways of the targets
* Neuroactive ligand-receptor interaction (hsa04080)
* Vascular smooth muscle contraction (hsa04270)

Name of this drug: Domazoline fumarate (USAN)
KEGG drug D03887

## Classification
* Target-based classification of drugs > G Protein-coupled receptors > Rhodopsin family > Adrenaline > ADRA1
* Target-based classification of drugs > G Protein-coupled receptors > Rhodopsin family > Adrenaline > ADRA2

## Comment
* Anticholinergic
* Imidazoline derivative

## Cross-references
* CAS: 35100-41-5
* PubChem: 17397971
* LigandBox: D03887
* J-GLOBAL: J244.584K
